Organism: Xylella fastidiosa (strain M23)

Member: 7-cyano-7-deazaguanine synthase, gene queC (XfasM23_0998), UniProt B2I4Y4, EC 6.3.4.20
  7-carboxy-7-carbaguanine + NH4(+) + 2 ATP => 7-cyano-7-carbaguanine + 2 AMP + 2 diphosphate + 2 H(+) [RHEA:27982]
  7-carboxy-7-carbaguanine + ATP + H(+) => 7-carboxyadenylyl-7-carbaguanine + diphosphate [RHEA:85175]
  7-carboxyadenylyl-7-carbaguanine + NH4(+) => 7-amido-7-carbaguanine + AMP + 2 H(+) [RHEA:85179]
  7-amido-7-carbaguanine + ATP => 7-iminomethyladenylyl-7-carbaguanine + diphosphate [RHEA:85183]
  7-iminomethyladenylyl-7-carbaguanine => 7-cyano-7-carbaguanine + AMP + H(+) [RHEA:85187]
  Cofactors: Zn(2+)
  Function: Catalyzes the ATP-dependent conversion of 7-carboxy-7-deazaguanine (CDG) to 7-cyano-7-deazaguanine (preQ(0)).
  Evidence for the pathway: by sequence model

Pathway: 7-cyano-7-deazaguanine biosynthesis (purine metabolism) in Xylella fastidiosa (strain M23).
